Reaction: tetrahydrobiopterin:NADP+ oxidoreductase
KEGG reaction R01813

Equation:
Tetrahydrobiopterin + NADP+ <=> 6-Lactoyl-5,6,7,8-tetrahydropterin + NADPH + H+

Compounds:
NADPH (C00005, C21H30N7O17P3)
NADP+ (C00006, C21H29N7O17P3)
H+ (C00080, H)
Tetrahydrobiopterin (C00272, C9H15N5O3)
6-Lactoyl-5,6,7,8-tetrahydropterin (C04244, C9H13N5O3)

Substrate-product pairs:
NADPH / NADP+ (RC00001)
Tetrahydrobiopterin / 6-Lactoyl-5,6,7,8-tetrahydropterin (RC00602)

Pathways:
Folate biosynthesis (map00790)
Metabolic pathways (map01100)

Enzymes:
sepiapterin reductase (L-erythro-7,8-dihydrobiopterin-forming) (EC 1.1.1.153)

Orthologs:
sepiapterin reductase (SPR, K00072): human SPR

Comment:
a part of three-step reaction (see R08208, R01813+R11762+R11763)

Cross-references:
RHEA: 42503

References:
Werner ER et al. Tetrahydrobiopterin: biochemistry and pathophysiology. Biochem J 438:397-414 (2011) PMID:21867484
Auerbach G et al. The 1.25 A crystal structure of sepiapterin reductase reveals its binding mode to pterins and brain neurotransmitters. EMBO J 16:7219-30 (1997) PMID:9405351
